Pathway figure: Global regulatory network model of energy-converting pathways
Paper: MreA Functions in the Global Regulation of Methanogenic Pathways in Methanosarcina acetivorans. Matthew J. Reichlen,, et al. mBio. 2012 Jul-Aug;3(4):e00189-12. PMC3419521, FIG 3
Possible Homo sapiens genes, matched automatically to the figure's text: PTCRA, KRIT1, MT1E, ABCB6, CDH1, TNK2, MTR, MERTK, PMCH, ABCB10, MSRB2, MSRA

Caption: Global regulatory network model of energy-converting pathways. Genes mreB, mreC, and mreD (Methanosarcina regulator of energy-converting metabolism) are homologs of mreA postulated to encode proteins involved in regulation of genes required for conversion of methylamines and methanol to methane. Enzymes for conversion of acetate to methane are encoded by ack (acetate kinase), pta (phosphotransacetylase), cdh-1 (carbon monoxide dehydrogenase), cam (carbonic anhydrase), and mtr (membrane-bound tetrahydromethanopterin S-methyltransferase complex). Enzymes required for conversion of methylamines to methane are encoded by mtbA (methylamine-specific methylcobamide:CoM methyltransferase), mtmBC-1 (B, monomethylamine-specific methyltransferase; C, cognate corrinoid protein), mtbBC-2 (B, dimethylamine-specific methyltransferase; C, cognate corrinoid protein), and mttBC-2 (B, trimethylamine-specific methyltransferase; C, cognate corrinoid protein). Enzymes required for conversion of methanol to methane are encoded by mtaBC-1, mtaBC-2, mtaBC-3 (B, methanol-specific methyltransferase; C, cognate corrinoid protein), and mtaA-1 (methanol-specific methylcobamide:CoM methyltransferase). Enzymes common to the pathways for conversion of methanol or methylamines to methane are encoded by mer (F420-dependent methylene-H4MPT reductase), mtd (F420-dependent methylene-H4MPT dehydrogenase), mch (methenyl-H4MPT cyclohydrolase), ftr (formylmethanofuran; H4MPT formyltransferase), fmd (molybdenum-dependent formyl-methanofuran dehydrogenase), fpo (coenzyme F420 dehydrogenase complex), and fpoF (a subunit of the coenzyme F420 dehydrogenase complex). Proteins regulating genes specific to the conversion of methanol are encoded by msrA, msrB, msrD, msrE, msrC, and msrF (methanol-specific regulators). An enzyme proposed to be specific for conversion of dimethylsulfide to methane is encoded by mtsD (methyltransferase). An enzyme in the pathway for conversion of carbon monoxide to methane is encoded by cmtA (cytoplasmic methyltransferase) (formerly mtsF).
